Ndc1, NDC1 transmembrane nucleoporin (Rattus norvegicus)

Lipid-related gene in the LIPID MAPS Proteome Database (LMP013479). Gene ID 362557. UniProt Q6AXN4.

Synonyms: Tmem48;
Alternate names: nucleoporin NDC1; transmembrane protein 48;
Map Location: 5q34-q35
Function: Component of the nuclear pore complex (NPC), which plays a key role in de novo assembly and insertion of NPC in the nuclear envelope. Required for NPC and nuclear envelope assembly, possibly by forming a link between the nuclear envelope membrane and soluble nucleoporins, thereby anchoring the NPC in the membrane (By similarity)
Ptm: Phosphorylated
Similarity: Belongs to the NDC1 family
Subcellular Location: Nucleus, nuclear pore complex . Nucleus membrane ; Multi-pass membrane protein . Note=Central core structure of the nuclear pore complex
Subunit: Interacts with the NUP35/NUP53
KEGG pathways: Nuclear pore complex; RNA transport
GO function: structural constituent of nuclear pore (IEA)
GO process: mRNA transport (IEA); nuclear pore complex assembly (IEA); nuclear pore distribution (IEA); protein transport (IEA); spermatogenesis (IEA); synapsis (IEA)
GO component: cytoplasm (IEA); nuclear pore (IEA)
Domains: Nucleoporin_prot_Ndc1/Nup